Target: SH2B1
Organism: Homo sapiens
Identifier: Q9NRF2
Protein name: SH2B adapter protein 1

Regulation collected from pathway and interaction resources:
JAK2 (Tyrosine-protein kinase JAK2) acts on SH2B1 [BioGRID, HINT, HPRD, Lit-BM-17, NetPath, PhosphoPoint, phosphoELM; PMID 12370803, 17565041, 15767667, 9343427, 10757801, 12551917, 15316008]
EGFR (Epidermal growth factor receptor) acts on SH2B1 [DOMINO, HINT, IntAct, Lit-BM-17, PhosphoPoint, SPIKE; PMID 16273093, 24658140, 25402006, 31585087, 31980649]
NTRK1 (High affinity nerve growth factor receptor) activates SH2B1 [HINT, HPRD, Lit-BM-17, PhosphoPoint, PhosphoSite, SIGNOR, SignaLink3, Wang; PMID 10708759, 9856458, 29229648, 15082760, 23331499]
INSR (Insulin receptor) acts on SH2B1 [Adhesome, HINT, HPRD, Lit-BM-17, PhosphoPoint, Wang; PMID 10594240, 16824542, 9742218, 15767667]
CD22 (B-cell receptor CD22) activates SH2B1 [SIGNOR; PMID 32323266]
FGFR3 (Fibroblast growth factor receptor 3) acts on SH2B1 [HPRD, PhosphoPoint; PMID 11827956]
LEPR (Leptin receptor) activates SH2B1 [SIGNOR; PMID 27154742]
MAPK1 (Mitogen-activated protein kinase 1) acts on SH2B1 [Adhesome, HPRD, PhosphoNetworks, PhosphoSite, iPTMnet, phosphoELM; PMID 10473609]
MAPK3 (Mitogen-activated protein kinase 3) acts on SH2B1 [HPRD, PhosphoNetworks, PhosphoSite, iPTMnet, phosphoELM; PMID 10473609]
NTRK2 (BDNF/NT-3 growth factors receptor) activates SH2B1 [HPRD, PhosphoPoint, Wang; PMID 9856458]
PRKCA (Protein kinase C alpha type) acts on SH2B1 [PhosphoSite, iPTMnet; PMID 21878491]
Signalling regulators without a cited paper, each activates SH2B1: BDNF, NGF, NTF3, NTF4, NTRK3 [Wang]
Signalling regulators without a cited paper, each acts on SH2B1: CSF1R, FLT3, JAK1, KIT, PDGFRA, PDGFRB [phosphoELM]
hsa-miR-361-3p targets the mRNA of SH2B1 [miRTarBase; PMID 27164951]
Phosphorylation at Ser96 by MAPK3 [HPRD, PhosphoNetworks, PhosphoSite, phosphoELM]; MAPK1 [HPRD, PhosphoNetworks, PhosphoSite, phosphoELM]
Phosphorylation at Ser161 by PRKCA [PhosphoSite]
Phosphorylation at Ser165 by PRKCA [PhosphoSite]
Phosphorylation at Tyr439 by JAK1 [phosphoELM]; JAK2 [phosphoELM]; CSF1R [phosphoELM]; FLT3 [phosphoELM]; KIT [phosphoELM]; PDGFRA [phosphoELM]; PDGFRB [phosphoELM]
Phosphorylation at Tyr494 by JAK1 [phosphoELM]; JAK2 [phosphoELM]
Phosphorylation at Tyr753 by NTRK1 [PhosphoSite]
Binding partners, no direction known: GRB2 [Adhesome, HINT, HPRD, HuRI, Wang; PMID 9742218, 9856458]; SH2B2 [Lit-BM-17, Wang; PMID 15767667]

Intercellular roles and location: intracellular, intracellular intercellular related
SIGNOR pathways: B-cell activation; Leptin Signaling
NetPath pathways: Epidermal growth factor receptor (EGFR); Fibroblast growth factor-1 (FGF1); Leptin; Prolactin
SignaLink pathways: TGF